WD repeat-containing protein 45
KEGG ortholog K22991
Symbol: WDR45, WIPI4, WIPI3

Pathways
* Autophagy - animal (map04140)

Diseases
* Neurodegeneration with brain iron accumulation (H00833)
* Neurodevelopmental disorder with spastic quadriplegia and brain abnormalities with or without seizures (H02861)

Functional classification
* KEGG Orthology (KO) > Brite Hierarchies > Protein families: genetic information processing > Membrane trafficking
* Membrane trafficking > Autophagy > Other autophagy associated proteins > Others

Genes in model organisms
* Homo sapiens (human): WDR45, WDR45B
* Mus musculus (house mouse): Wdr45, Wdr45b
* Drosophila melanogaster (fruit fly): CG11975
* Saccharomyces cerevisiae (budding yeast): HSV2
* Arabidopsis thaliana (thale cress): ATG18C, ATG18D, AtATG18a, G18E
* Rattus norvegicus (rat): Wdr45, Wdr45b
* Danio rerio (zebrafish): wdr45, wdr45b
* Oryza sativa japonica (Japanese rice): 112939689, 4325192, 4326829

Cross-references
* GO: 0032266 0080025

References
* Proikas-Cezanne T et al. WIPI-1alpha (WIPI49), a member of the novel 7-bladed WIPI protein family, is aberrantly expressed in human cancer and is linked to starvation-induced autophagy. Oncogene 23:9314-25 (2004) doi:10.1038/sj.onc.1208331
